# References for The Twin Arginine Targeting (Tat) Family (TC 2.A.64)

Alami, M. I. Lüke, S. Deitermann, G. Eisner, H.-G. Koch, J. Brunner, and M. Müller. (2003). Differential interactions between a twin-arginine signal peptide and its translocase in Escherichia coli. Mol. Cell 12: 937-946.
Alcock, F., M.A. Baker, N.P. Greene, T. Palmer, M.I. Wallace, and B.C. Berks. (2013). Live cell imaging shows reversible assembly of the TatA component of the twin-arginine protein transport system. Proc. Natl. Acad. Sci. USA 110: E3650-3659.
Alcock, F., P.J. Stansfeld, H. Basit, J. Habersetzer, M.A. Baker, T. Palmer, M.I. Wallace, and B.C. Berks. (2016). Assembling the Tat protein translocase. Elife 5:.
Alder, N.N. and S.M. Theg. (2003). Energetics of protein transport across biological membranes: A study of the thylakoid ΔpH-dependent/cpTat pathway. Cell 112: 231-242.
Aldridge C., Storm A., Cline K. and Dabney-Smith C. (2012). The chloroplast twin arginine transport (Tat) component, Tha4, undergoes conformational changes leading to Tat protein transport. J Biol Chem. 287(41):34752-63.
Aoki, S., A. Thomas, M. Decaffmeyer, R. Brasseur, and R.M. Epand. (2010). The role of proline in the membrane re-entrant helix of caveolin-1. J. Biol. Chem. 285: 33371-33380.
Barnett, J.P., J. Lawrence, S. Mendel, and C. Robinson. (2011). Expression of the bifunctional Bacillus subtilis TatAd protein in Escherichia coli reveals distinct TatA/B-family and TatB-specific domains. Arch. Microbiol. 193: 583-594.
Barnett, J.P., R. van der Ploeg, R.T. Eijlander, A. Nenninger, S. Mendel, R. Rozeboom, O.P. Kuipers, J.M. van Dijl, and C. Robinson. (2009). The twin-arginine translocation (Tat) systems from Bacillus subtilis display a conserved mode of complex organization and similar substrate recognition requirements. FEBS J. 276: 232-243.
Barrett, C.M.L., R. Freudl, and C. Robinson. (2007). Twin Arginine Translocation (Tat)-dependent Export in the Apparent Absence of TatABC or TatA Complexes Using Modified Escherichia coli TatA Subunits That Substitute for TatB. J. Biol. Chem. 282(50): 36206-36213.
Berks, B.C. (1996). A common export pathway for proteins binding complex redox cofactors. Mol. Microbiol. 22: 393-404.
Berks, B.C., F. Sargent, and T. Palmer. (2000). The Tat protein export pathway. Mol. Microbiol. 35: 260-274.
Berks, B.C., F. Sargent, E. De Leeuw, A.P. Hinsley, N.R. Stanley, R.L. Jack, G. Buchanan, and T. Palmer. (2000). A novel protein transport system involved in the biogenesis of bacterial electron transfer chains. Biochim. Biophys. Acta 1459: 325-330.
Berks, B.C., Palmer, T., and Sargent, F. (2005). Protein targeting by the bacterial twin-arginine translocation (Tat) pathway. Curr. Opin/ Microbiol. 8: 174-181.
Blümmel, A.S., F. Drepper, B. Knapp, E. Eimer, B. Warscheid, M. Müller, and J. Fröbel. (2017). Structural features of the TatC membrane protein that determine docking and insertion of a twin-arginine signal peptide. J. Biol. Chem. [Epub: Ahead of Print]
Bogsch, E.G., F. Sargent, N.R. Stanley, B.C. Berks, C. Robinson, and T. Palmer. (1998). An essential component of a novel bacterial protein export system with homologues in plastids and mitochondria. J. Biol. Chem. 273: 18003-18006.
Bolhuis, A., J.E. Mathers, J.D. Thomas, C.M.L. Barrett, and C. Robinson. (2001). TatB and TatC form a functional and structural unit of the twin-arginine translocase from Escherichia coli. J. Biol. Chem. 276: 20213-20219.
Chan, C.S., E.F. Haney, H.J. Vogel, and R.J. Turner. (2011). Towards understanding the Tat translocation mechanism through structural and biophysical studies of the amphipathic region of TatA from Escherichia coli. Biochim. Biophys. Acta. 1808: 2289-2296.
Chan, C.S., M.R. Zlomislic, D.P. Tieleman, and R.J. Turner. (2007). The TatA subunit of Escherichia coli twin-arginine translocase has an N-in topology. Biochemistry 46: 7396-7404.
Cleon F., Habersetzer J., Alcock F., Kneuper H., Stansfeld PJ., Basit H., Wallace MI., Berks BC. and Palmer T. (2015). The TatC component of the twin-arginine protein translocase functions as an obligate oligomer. Mol Microbiol. 98(1):111-29.
Dabney-Smith, C. and K. Cline. (2009). Clustering of C-terminal stromal domains of Tha4 homo-oligomers during translocation by the Tat protein transport system. Mol. Biol. Cell 20: 2060-2069.
Dabney-Smith, C., Mori, H., and Cline, K. (2006). Oligomers of Tha4 organize at the thylakoid Tat translocase during protein transport. J. Biol. Chem. 281: 5476-5483.
Dalbey, R.E. and C. Robinson. (1999). Protein translocation into and across the bacterial plasma membrane and the plant thylakoid membrane. Trends Biochem. Sci. 24: 17-22.
Dilks, K., M.I. Giménez, and M. Pohlschröder. (2005). Genetic and biochemical analysis of the twin-arginine translocation pathway in halophilic archaea. J. Bacteriol. 187: 8104-8113.
Dilks, K., R.W. Rose, E. Hartmann, and M. Pohlschröder. (2003). Prokaryotic utilization of the twin-arginine translocation pathway: a genomic survey. J. Bacteriol. 185: 1478-1483.
Drew, D., D. Sjöstrand, J. Nilsson, T. Urbig, C.N. Chin, J.W. de Gier, and G. von Heijne. (2002). Rapid topology mapping of Escherichia coli inner-membrane proteins by prediction and PhoA/GFP fusion analysis. Proc. Natl. Acad. Sci. USA 99: 2690-2695.
Eijlander, R.T., M.A. Kolbusz, E.M. Berendsen, and O.P. Kuipers. (2009). Effects of altered TatC proteins on protein secretion efficiency via the twin-arginine translocation pathway of Bacillus subtilis. Microbiology 155: 1776-1785.
Eimer E., Frobel J., Blummel AS. and Muller M. (2015). TatE as a Regular Constituent of Bacterial Twin-arginine Protein Translocases. J Biol Chem. 290(49):29281-9.
Eimer, E., W.C. Kao, J. Fröbel, A.S. Blümmel, C. Hunte, and M. Müller. (2018). Unanticipated functional diversity among the TatA-type components of the Tat protein translocase. Sci Rep 8: 1326.
Fan, E., M. Jakob, and R.B. Klösgen. (2010). One signal is enough: Stepwise transport of two distinct passenger proteins by the Tat pathway across the thylakoid membrane. Biochem. Biophys. Res. Commun. 398: 438-443.
Fekkes, P. and A.J.M. Driessen. (1999). Protein targeting to the bacterial cytoplasmic membrane. Microbiol. Mol. Biol. Rev. 63: 161-173.
Ferrandez, Y. and G. Condemine. (2008). Novel mechanism of outer membrane targeting of proteins in Gram-negative bacteria. Mol. Microbiol. 69: 1349-1357.
Fincher, V., C. Dabney-Smith, and K. Cline. (2003). Functional assembly of thylakoid deltapH-dependent/Tat protein transport pathway components in vitro. Eur J Biochem 270: 4930-4941.
Fröbel, J., P. Rose, and M. Müller. (2011). Early Contacts between Substrate Proteins and TatA Translocase Component in Twin-arginine Translocation. J. Biol. Chem. 286: 43679-43689.
Fröbel, J., P. Rose, and M. Müller. (2012). Twin-arginine-dependent translocation of folded proteins. Philos Trans R Soc Lond B Biol Sci 367: 1029-1046.
Fröbel, J., P. Rose, F. Lausberg, A.S. Blümmel, R. Freudl, and M. Müller. (2012). Transmembrane insertion of twin-arginine signal peptides is driven by TatC and regulated by TatB. Nat Commun 3: 1311.
Gallego-Parrilla, J.J., E. Severi, G. Chandra, and T. Palmer. (2024). Identification of novel tail-anchored membrane proteins integrated by the bacterial twin-arginine translocase. Microbiology (Reading) 170:.
Gérard, F. and K. Cline. (2007). The thylakoid proton gradient promotes an advanced stage of signal peptide binding deep within the Tat pathway receptor complex. J. Biol. Chem. 282: 5263-5272.
Gérard, F. and K. Cline. (2006). Efficient twin arginine translocation (Tat) pathway transport of a precursor protein covalently anchored to its initial cpTatC binding site. J. Biol. Chem. 281: 6130-6135.
Ghosh, D., D. Boral, K.R. Vankudoth, and S. Ramasamy. (2019). Analysis of haloarchaeal twin-arginine translocase pathway reveals the diversity of the machineries. Heliyon 5: e01587.
Giménez, M.I., K. Dilks, and M. Pohlschröder. (2007). Haloferax volcanii twin-arginine translocation substates include secreted soluble, C-terminally anchored and lipoproteins. Mol. Microbiol. 66: 1597-1606.
Gohlke, U., Pullan, L., McDevitt, C.A., Porcelli, I., de Leeuw, E., Palmer, T., Saibil, H.R., and Berks, B.C. (2005). The TatA component of the twin-arginine protein transport system forms channel complexes of variable diameter. Proc. Natl. Acad. Sci. USA 102: 10482-10486.
Gouffi, K., F. Gerard, C.-L. Santini, and L.-F. Wu. (2004). Dual topology of the Escherichia coli TatA protein. J. Biol. Chem. 279: 11608-11615.
Greene, N.P., I. Porcelli, G. Buchanan, M.G. Hicks, S.M. Schermann, T. Palmer, and B.C. Berks. (2007). Cysteine scanning mutagenesis and disulfide mapping studies of the TatA component of the bacterial twin arginine translocase. J. Biol. Chem. 282: 23937-23945.
Habersetzer, J., K. Moore, J. Cherry, G. Buchanan, P.J. Stansfeld, and T. Palmer. (2017). Substrate-triggered position switching of TatA and TatB during Tat transport in Escherichia coli. Open Biol 7:.
Hao, B., W. Zhou, and S.M. Theg. (2022). Hydrophobic mismatch is a key factor in protein transport across lipid bilayer membranes via the Tat pathway. J. Biol. Chem. 101991. [Epub: Ahead of Print]
Hao, B., W. Zhou, and S.M. Theg. (2023). The polar amino acid in the TatA transmembrane helix is not strictly necessary for protein function. J. Biol. Chem. 102998. [Epub: Ahead of Print]
Hicks, M.G., Lee, P.A., Georgiou, G., Berks, B.C., and Palmer, T. (2005). Positive selection for loss-of-function tat mutations identifies critical residues required for TatA activity. J. Bacteriol. 187: 2920-2925.
Hopkins A., Buchanan G. and Palmer T. (2014). Role of the twin arginine protein transport pathway in the assembly of the Streptomyces coelicolor cytochrome bc1 complex. J Bacteriol. 196(1):50-9.
Hu, Y., E. Zhao, H. Li, B. Xia, and C. Jin. (2010). Solution NMR structure of the TatA component of the twin-arginine protein transport system from gram-positive bacterium Bacillus subtilis. J. Am. Chem. Soc. 132: 15942-15944.
Huang, Q., F. Alcock, H. Kneuper, J.C. Deme, S.E. Rollauer, S.M. Lea, B.C. Berks, and T. Palmer. (2017). A signal sequence suppressor mutant that stabilizes an assembled state of the twin arginine translocase. Proc. Natl. Acad. Sci. USA 114: E1958-E1967.
Jongbloed, J.D., Grieger, U., Antelmann, H., Hecker, M., Nijland, R., Bron, S., and van Dijl, J.M. (2004). Two minimal Tat translocases in Bacillus. Mol. Microbiol. 54: 1319-1325.
Jongbloed, J.D.H., U. Martin, H. Antelmann, M. Hecker, H. Tjalsma, G. Venema, S. Bron, J.M. van Dijl, and J. Müller. (2000). TatC is a specificity determinant for protein secretion via the twin-arginine translocation pathway. J. Biol. Chem. 275: 41350-41357.
Keller, R., J. de Keyzer, A.J. Driessen, and T. Palmer. (2012). Co-operation between different targeting pathways during integration of a membrane protein. J. Cell Biol. 199: 303-315.
Kimura, Y., H. Saiga, H. Hamanaka, and H. Matoba. (2006). Myxococcus xanthus twin-arginine translocation system is important for growth and development. Arch. Microbiol. 184: 387-396.
Kneuper, H., B. Maldonado, F. Jäger, M. Krehenbrink, G. Buchanan, R. Keller, M. Müller, B.C. Berks, and T. Palmer. (2012). Molecular dissection of TatC defines critical regions essential for protein transport and a TatB-TatC contact site. Mol. Microbiol. 85: 945-961.
Koch, S., M.J. Fritsch, G. Buchanan, and T. Palmer. (2012). Escherichia coli TatA and TatB proteins have N-out, C-in topology in intact cells. J. Biol. Chem. 287: 14420-14431.
Kostecki, J.S., H. Li, R.J. Turner, and M.P. DeLisa. (2010). Visualizing interactions along the Escherichia coli twin-arginine translocation pathway using protein fragment complementation. PLoS One 5: e9225.
Kreutzenbeck, P., C. Kröger, F. Lausberg, N. Blaudeck, G.A. Sprenger, and R. Freudl. (2007). Escherichia coli twin arginine (Tat) mutant translocases possessing relaxed signal peptide recognition specificities. J. Biol. Chem. 282: 7903-7911.
Kuzniatsova, L., T.M. Winstone, and R.J. Turner. (2016). Identification of protein-protein interactions between the TatB and TatC subunits of the twin-arginine translocase system and respiratory enzyme specific chaperones. Biochim. Biophys. Acta. 1858: 767-775.
Lange, C., S.D. Müller, T.H. Walther, J. Bürck, and A.S. Ulrich. (2007). Structure analysis of the protein translocating channel TatA in membranes using a multi-construct approach. Biochim. Biophys. Acta. 1768: 2627-2634.
Lausberg, F., S. Fleckenstein, P. Kreutzenbeck, J. Fröbel, P. Rose, M. Müller, and R. Freudl. (2012). Genetic evidence for a tight cooperation of TatB and TatC during productive recognition of twin-arginine (Tat) signal peptides in Escherichia coli. PLoS One 7: e39867.
Lee, P.A., G. Buchanan, N.R. Stanley, B.C. Berks, and T. Palmer. (2002). Truncation analysis of TatA and TatB defines the minimal functional units required for protein translocation. J. Bacteriol. 184: 5871-5879.
Luo, D.X., D.L. Cao, Y. Xiong, X.H. Peng, and D.F. Liao. (2010). A novel model of cholesterol efflux from lipid-loaded cells. Acta Pharmacol Sin 31: 1243-1257.
Ma X. and Cline K. (2010). Multiple precursor proteins bind individual Tat receptor complexes and are collectively transported. EMBO J. 29(9):1477-88.
Maldonado B., Buchanan G., Muller M., Berks BC. and Palmer T. (201). Genetic evidence for a TatC dimer at the core of the Escherichia coli twin arginine (Tat) protein translocase. J Mol Microbiol Biotechnol. 20(3):168-75.
Mangels, D., J. Mathers, A. Bolhuis, and C. Robinson. (2005). The core TatABC complex of the twin-arginine translocase in Escherichia coli: TatC drives assembly whereas TatA is essential for stability. J. Mol. Biol. 345: 415-423.
Maurer, C., S. Panahandeh, A.C. Jungkamp, M. Moser, and M. Müller. (2010). TatB functions as an oligomeric binding site for folded Tat precursor proteins. Mol. Biol. Cell 21: 4151-4161.
Mehner, D., H. Osadnik, H. Lünsdorf, and T. Brüser. (2012). The Tat system for membrane translocation of folded proteins recruits the membrane-stabilizing Psp machinery in Escherichia coli. J. Biol. Chem. 287: 27834-27842.
Mehner-Breitfeld, D., M.T. Ringel, D.A. Tichy, L.J. Endter, K.S. Stroh, H. Lünsdorf, H.J. Risselada, and T. Brüser. (2022). TatA and TatB generate a hydrophobic mismatch important for the function and assembly of the Tat translocon in Escherichia coli. J. Biol. Chem. 102236. [Epub: Ahead of Print]
Minshall, R.D. and A.B. Malik. (2006). Transport across the endothelium: regulation of endothelial permeability. Handb Exp Pharmacol 107-144.
Mori, H., E.J. Summer, and K. Cline. (2001). Chloroplast TatC plays a direct role in thylakoid δpH-dependent protein transport. FEBS Lett. 501: 65-68.
Oresnik, I.J., C.L. Ladner, and R.J. Turner. (2001). Identification of a twin-arginine leader-binding protein. Molec. Microbiol. 40: 323-331.
Pal D., Fite K. and Dabney-Smith C. (2013). Direct interaction between a precursor mature domain and transport component Tha4 during twin arginine transport of chloroplasts. Plant Physiol. 161(2):990-1001.
Palmer, T. and B.C. Berks. (2012). The twin-arginine translocation (Tat) protein export pathway. Nat. Rev. Microbiol. 10: 483-496.
Papish, A.L., C.L. Ladner, and R.J. Turner. (2003) The twin-arginine leader-binding protein, DmsD, interacts with the TatB and TatC subunits of the Escherichia coli twin-arginine translocase. J. Biol. Chem. 278: 32501-32506.
Petrů, M., J. Wideman, K. Moore, F. Alcock, T. Palmer, and P. Doležal. (2018). Evolution of mitochondrial TAT translocases illustrates the loss of bacterial protein transport machines in mitochondria. BMC Biol 16: 141.
Pettersson, P., W. Ye, M. Jakob, F. Tannert, R.B. Klösgen, and L. Mäler. (2018). Structure and dynamics of plant TatA in micelles and lipid bilayers studied by solution NMR. FEBS J. 285: 1886-1906.
Punginelli, C., B. Maldonado, S. Grahl, R. Jack, M. Alami, J. Schröder, B.C. Berks, and T. Palmer. (2007). Cysteine scanning mutagenesis and topological mapping of the Escherichia coli twin-arginine translocase TatC Component. J. Bacteriol. 189: 5482-5494.
Quest, A.F., J.L. Gutierrez-Pajares, and V.A. Torres. (2008). Caveolin-1: an ambiguous partner in cell signalling and cancer. J Cell Mol Med 12: 1130-1150.
Richter, S., U. Lindenstrauss, C. Lücke, R. Bayliss, and T. Brüser. (2007). Functional Tat Transport of Unstructured, Small, Hydrophilic Proteins. J. Biol. Chem. 282(46): 33257-33264.
Sambasivarao, D., H.A. Dawson, G. Zhang, G. Shaw, J. Hu, and J.H. Weiner. (2001). Investigation of Escherichia coli dimethyl sulfoxide reductase: assembly and processing in strains defective for the sec-independent protein translocation system membrane targeting and translocation. J. Biol. Chem. 276: 20167-20174.
Santini, C., I. Bérengère, A. Chanal, M. Müller, G. Giordano, and L. Wu. (1998). A novel Sec-independent periplasmic protein translocation pathway in Escherichia coli. EMBO J. 17: 101-112.
Sargent, F., B.C. Berks, and T. Palmer. (2002). Assembly of membrane-bound respiratory complexes by the Tat protein-transport system. Arch. Microbiol. 178: 77-84.
Sargent, F., E.G. Bogsch, N.R. Stanley, M. Wexler, C. Robinson, B.C. Berks, and T. Palmer. (1998). Overlapping functions of components of a bacterial Sec-independent protein export pathway. EMBO J. 17: 3640-3650.
Sargent, F., U. Gohlke, E. De Leeuw, N.R. Stanley, T. Palmer, H.R. Saibil, and B.C. Berks. (2001). Purified components of the Escherichia coli Tat protein transport system form a double-layered ring structure. Eur. J. Biochem. 268: 3361-3367.
Schreiber, S., R. Stengel, M. Westermann, R. Volkmer-Engert, O.I. Pop, and J.P. Muller. (2006). Affinity of TatCd for TatAd elucidates its receptor function in the Bacillus subtilis twin arginine translocation (Tat) translocase system. J. Biol. Chem. 281: 19977-19984.
Settles, A.M. and R. Martienssen. (1998). Old and new pathways of protein export in chloroplasts and bacteria. Trends Cell Biol. 8: 494-501.
Settles, A.M., A. Yonetani, A. Baron, D.R. Bush, K. Cline, and R. Martienssen. (1997). Sec-independent protein translocation by the maize Hcf106 protein. Science 278: 1467-1470.
Severi, E., M. Bunoro Batista, A. Lannoy, P.J. Stansfeld, and T. Palmer. (2023). Characterization of a TatA/TatB binding site on the TatC component of the twin arginine translocase. Microbiology (Reading) 169:.
Smith, S.M., A. Yarwood, R.A. Fleck, C. Robinson, and C.J. Smith. (2017). TatA complexes exhibit a marked change in organisation in response to expression of the TatBC complex. Biochem. J. 474: 1495-1508.
Stockwald, E.R., L.M.E. Steger, S. Vollmer, C. Gottselig, S.L. Grage, J. Bürck, S. Afonin, J. Fröbel, A.S. Blümmel, J. Setzler, W. Wenzel, T.H. Walther, and A.S. Ulrich. (2022). Length matters: Functional flip of the short TatA transmembrane helix. Biophys. J. [Epub: Ahead of Print]
Strauch, E.M. and G. Georgiou. (2007). Escherichia coli tatC mutations that suppress defective twin-arginine transporter signal peptides. J. Mol. Biol. 374(2):283-291.
Sun, Y., R.D. Minshall, and G. Hu. (2011). Role of caveolin-1 in the regulation of pulmonary endothelial permeability. Methods Mol Biol 763: 303-317.
Sutherland, G.A., K.J. Grayson, N.B.P. Adams, D.M.J. Mermans, A.S. Jones, A.J. Robertson, D.B. Auman, A.A. Brindley, F. Sterpone, P. Tuffery, P. Derreumaux, P.L. Dutton, C. Robinson, A. Hitchcock, and C.N. Hunter. (2018). Probing the quality control mechanism of thetwin-arginine translocase with folding variants of a-designed heme protein. J. Biol. Chem. [Epub: Ahead of Print]
Szabo, Z. and M. Pohlschroder. (2012). Diversity and subcellular distribution of archaeal secreted proteins. Front Microbiol 3: 207.
Tarry, M.J., E. Schäfer, S. Chen, G. Buchanan, N.P. Greene, S.M. Lea, T. Palmer, H.R. Saibil, and B.C. Berks. (2009). Structural analysis of substrate binding by the TatBC component of the twin-arginine protein transport system. Proc. Natl. Acad. Sci. USA 106: 13284-13289.
Theg, S.M., Cline, K., Finazzi, G., and Wollman, F.A. (2005). The energetics of the chloroplast Tat protein transport pathway revisited. Trends Plant Sci. 10: 153-154.
Thompson BJ., Widdick DA., Hicks MG., Chandra G., Sutcliffe IC., Palmer T. and Hutchings MI. (2010). Investigating lipoprotein biogenesis and function in the model Gram-positive bacterium Streptomyces coelicolor. Mol Microbiol. 77(4):943-57.
Tooke, F.J., M. Babot, G. Chandra, G. Buchanan, and T. Palmer. (2017). A unifying mechanism for the biogenesis of membrane proteins co-operatively integrated by the Sec and Tat pathways. Elife 6:.
Tullman-Ercek, D., M.P. DeLisa, Y. Kawarasaki, P. Iranpour, B. Ribnicky, T. Palmer, and G. Georgiou. (2007). Export pathway selectivity of Escherichia coli twin arginine translocation signal peptides. J. Biol. Chem. 282: 8309-8316.
Ulfig, A. and R. Freudl. (2018). The early mature part of bacterial twin-arginine translocation (Tat) precursor proteins contributes to TatBC receptor binding. J. Biol. Chem. [Epub: Ahead of Print]
Walther, T.H., C. Gottselig, S.L. Grage, M. Wolf, A.V. Vargiu, M.J. Klein, S. Vollmer, S. Prock, M. Hartmann, S. Afonin, E. Stockwald, H. Heinzmann, O.V. Nolandt, W. Wenzel, P. Ruggerone, and A.S. Ulrich. (2013). Folding and self-assembly of the TatA translocation pore based on a charge zipper mechanism. Cell 152: 316-326.
Walther, T.H., S.L. Grage, N. Roth, and A.S. Ulrich. (2010). Membrane alignment of the pore-forming component TatA(d) of the twin-arginine translocase from Bacillus subtilis resolved by solid-state NMR spectroscopy. J. Am. Chem. Soc. 132: 15945-15956.
Weiner, J.H., P.T. Bilous, G.M. Shaw, S.P. Lubitz, G.H. Thomas, J.A. Cole, and R.J. Turner. (1998). A novel and ubiquitous system for membrane targeting and secretion of proteins in the folded state. Cell 93: 93-101.
Wexler, M., F. Sargent, R.L. Jack, N.R. Stanley, E.G. Bogsch, C. Robinson, B.C. Berks, and T. Palmer. (2000). TatD is a cytoplasmic protein with DNase activity. No requirement for TatD family proteins in Sec-independent protein export. J. Biol. Chem. 275: 16717-16722.
Widdick, D.A., K. Dilks, G. Chandra, A. Bottrill, M. Naldrett, M. Pohlschröder, and T. Palmer. (2006). The twin-arginine translocation pathway is a major route of protein export in Streptomyces coelicolor. Proc. Natl. Acad. Sci. USA 103: 17927-17932.
Yamashita, K., Y. Kawai, Y. Tanaka, N. Hirano, J. Kaneko, N. Tomita, M. Ohta, Y. Kamio, M. Yao, and I. Tanaka. (2011). Crystal structure of the octameric pore of staphylococcal γ-hemolysin reveals the β-barrel pore formation mechanism by two components. Proc. Natl. Acad. Sci. USA 108: 17314-17319.
Yen, M.R., Y.H. Tseng, E.H. Nguyen, L.F. Wu, and M.H. Saier, Jr. (2002). Sequence and phylogenetic analyses of the twin-arginine targeting (Tat) protein export system. Arch. Microbiol. 177: 441-450.
Zhang L., Liu L., Maltsev S., Lorigan GA. and Dabney-Smith C. (2013). Solid-state NMR investigations of peptide-lipid interactions of the transmembrane domain of a plant-derived protein, Hcf106. Chem Phys Lipids. 175-176:123-30.
Zhang L., Liu L., Maltsev S., Lorigan GA. and Dabney-Smith C. (2014). Investigating the interaction between peptides of the amphipathic helix of Hcf106 and the phospholipid bilayer by solid-state NMR spectroscopy. Biochim Biophys Acta. 1838(1 Pt B):413-8.
Zhang Y., Wang L., Hu Y. and Jin C. (2014). Solution structure of the TatB component of the twin-arginine translocation system. Biochim Biophys Acta. 1838(7):1881-8.
Zhou, W., B. Hao, T.M. Bricker, and S.M. Theg. (2023). A real-time analysis of protein transport via the twin arginine translocation pathway in response to different components of the protonmotive force. J. Biol. Chem. 299: 105286. [Epub: Ahead of Print]